Biotin biosynthesis in Bacillus thuringiensis subsp. konkukian (strain 97-27)

Class: Cofactor biosynthesis

Member: Putative 8-amino-7-oxononanoate synthase, gene bioF (BT9727_3859), UniProt Q6HE48, EC 2.3.1.47
  6-carboxyhexanoyl-[ACP] + L-alanine + H(+) = (8S)-8-amino-7-oxononanoate + holo-[ACP] + CO2 [RHEA:42288]
  Cofactors: pyridoxal 5'-phosphate
  Function: Catalyzes the decarboxylative condensation of pimeloyl-[acyl-carrier protein] and L-alanine to produce 8-amino-7-oxononanoate (AON), [acyl-carrier protein], and carbon dioxide.

Sub-pathway: biotin from 7,8-diaminononanoate
Step 1 of 2: ATP-dependent dethiobiotin synthetase BioD, gene bioD (BT9727_3860), UniProt Q6HE47, EC 6.3.3.3
  (7R,8S)-7,8-diammoniononanoate + CO2 + ATP = (4R,5S)-dethiobiotin + ADP + phosphate + 3 H(+) [RHEA:15805]
  Cofactors: Mg(2+)
  Location: Cytoplasm
  Evidence for the pathway: by sequence model
Step 2 of 2: Biotin synthase, gene bioB (BT9727_3856), UniProt Q6HE51, EC 2.8.1.6
  (4R,5S)-dethiobiotin + (sulfur carrier)-SH + 2 reduced [2Fe-2S]-[ferredoxin] + 2 S-adenosyl-L-methionine = (sulfur carrier)-H + biotin + 2 5'-deoxyadenosine + 2 L-methionine + 2 oxidized [2Fe-2S]-[ferredoxin] [RHEA:22060]
  Cofactors: [4Fe-4S] cluster, [2Fe-2S] cluster
  Evidence for the pathway: by sequence model
